Organism: Stenotrophomonas maltophilia K279a
Source: RegPrecise 3
Regulator type: Transcription factor
Size: 5 genes in 1 operons
Method: comparative genomics reconstruction; positions are relative to the first gene's start codon

Regulated operons:
Operon cyoA-cyoB-cyoC-cyoD-COG1999
  Site: CCATACGT-(14)-CCATACAA-(9)-TTGTATGG at -170 (score 13.4)
  cyoA (Smlt4401): putative cytochrome O ubiquinol oxidase subunit II
  cyoB (Smlt4400): putative ubiquinol oxidase polypeptide I
  cyoC (Smlt4399): putative cytochrome o ubiquinol oxidase subunit III
  cyoD (Smlt4398): putative cytochrome O ubiquinol oxidase subunit IV
  COG1999 (Smlt4397): putative SCO1/SenC family protein

Regulon: YrdX3 regulon
Regulator family: GntR/MocR
Regulator locus tag: Smlt4402
Regulog: YrdX3 - Xanthomonadales
